Left side:
- beta-D-xylosyl-(1<->1')-N-(9Z-octadecenoyl)-sphing-4-enine [1-(β-D-xylosyl)-N-oleoylsphingosine]: CHEBI:189081; formula C41H77NO7, charge 0; SMILES CCCCCCCC/C=C\CCCCCCCC(=O)N[C@@H](CO[C@@H]1OC[C@@H](O)[C@H](O)[C@H]1O)[C@H](O)/C=C/CCCCCCCCCCCCC
- cholesterol: CHEBI:16113; formula C27H46O, charge 0; SMILES CC(C)CCC[C@@H](C)[C@H]1CC[C@H]2[C@@H]3CC=C4C[C@@H](O)CC[C@]4(C)[C@H]3CC[C@]12C
Right side:
- cholesteryl 3-beta-D-xyloside [cholesteryl β-D-xyloside]: CHEBI:189067; formula C32H54O5, charge 0; SMILES CC(C)CCC[C@@H](C)[C@H]1CC[C@H]2[C@@H]3CC=C4C[C@@H](O[C@@H]5OC[C@@H](O)[C@H](O)[C@H]5O)CC[C@]4(C)[C@H]3CC[C@]12C
- N-(9Z-octadecenoyl)-sphing-4-enine [N-oleoylsphingosine]: CHEBI:77996; formula C36H69NO3, charge 0; SMILES CCCCCCCC/C=C\CCCCCCCC(=O)N[C@@H](CO)[C@H](O)/C=C/CCCCCCCCCCCCC
Reaction SMILES (left to right): CCCCCCCC/C=C\CCCCCCCC(=O)N[C@@H](CO[C@@H]1OC[C@@H](O)[C@H](O)[C@H]1O)[C@H](O)/C=C/CCCCCCCCCCCCC.[H][C@@]12C/C=C3/C[C@@H](O)CC[C@]3(C)[C@@]1([H])CC[C@@]1(C)[C@@]2([H])CC[C@]1([H])[C@H](C)CCCC(C)C>>[H][C@@]12CC=C3C[C@@H](O[C@@H]4OC[C@@H](O)[C@H](O)[C@H]4O)CC[C@]3(C)[C@@]1([H])CC[C@@]1(C)[C@@]2([H])CC[C@]1([H])[C@H](C)CCCC(C)C.CCCCCCCC/C=C\CCCCCCCC(=O)N[C@@H](CO)[C@H](O)/C=C/CCCCCCCCCCCCC
Status: approved, chemically balanced.

Enzymes curated in Swiss-Prot (6 proteins, 6 organisms):
- Homo sapiens (Human): GBA1, Lysosomal acid glucosylceramidase (P04062; physiological direction left-to-right; experimental; PMID:33361282)
- Bos taurus (Bovine): GBA1, Lysosomal acid glucosylceramidase (Q2KHZ8; physiological direction left-to-right; by similarity)
- Mus musculus (Mouse): Gba1, Lysosomal acid glucosylceramidase (P17439; physiological direction left-to-right; by similarity)
- Pan troglodytes (Chimpanzee): GBA1, Lysosomal acid glucosylceramidase (Q9BDT0; physiological direction left-to-right; by similarity)
- Pongo abelii (Sumatran orangutan) (Pongo pygmaeus abelii): GBA1, Lysosomal acid glucosylceramidase (Q5R8E3; physiological direction left-to-right; by similarity)
- Sus scrofa (Pig): GBA1, Lysosomal acid glucosylceramidase (Q70KH2; physiological direction left-to-right; by similarity)

Literature: PMID:33361282

These participants make up RHEA:70251: beta-D-xylosyl-(1<->1')-N-(9Z-octadecenoyl)-sphing-4-enine + cholesterol = cholesteryl 3-beta-D-xyloside + N-(9Z-octadecenoyl)-sphing-4-enine
Specific form of: a beta-D-xylosyl-(1<->1')-N-acylsphing-4-enine + cholesterol = cholesteryl 3-beta-D-xyloside + an N-acylsphing-4-enine (RHEA:70239)
